Interferon_corrected_26_04_20 (SBML model, repository aurelien-naldi/preliminary-covid-modeling)


Species
- IFNAR_complex: symbol csa1; levels 0-1; fixed
- IFNB1_IFNAR_complex: symbol csa3; levels 0-1
- IFNA1_IFNAR_complex: symbol csa2; levels 0-1
- STAT1/2_IRF9_complex: symbol csa4; levels 0-1
- ISRE_complex: symbol csa6; levels 0-1
- TLR_PAMP_complex: symbol csa7; levels 0-1; fixed
- IKK_complex: symbol csa13; levels 0-1
- JAK1_TYK2_complex: symbol csa9; levels 0-1
- AP-1_complex: symbol csa11; levels 0-1
- MAPK8/14_complex: symbol csa8; levels 0-1
- NFKB_NFKBIA_complex: symbol csa18; levels 0-1
- TBK1_IKBKE_complex: symbol csa19; levels 0-1
- IFNB1: symbol sa27; levels 0-1
- IFNA1: symbol sa31; levels 0-1
- IFNB1_rna: symbol sa34; levels 0-1
- IFNA1_rna: symbol sa39; levels 0-1
- OAS1_rna: symbol sa45; levels 0-1
- EIF2AK_rna: symbol sa48; levels 0-1
- OAS1: symbol sa50; levels 0-1
- EIF2AK: symbol sa51; levels 0-1
- MYD88: symbol sa56; levels 0-1
- TRAF6: symbol sa59; levels 0-1
- TBK1: symbol sa61; levels 0-1
- IRF9: symbol sa70; levels 0-1; fixed
- OAS2_rna: symbol sa74; levels 0-1
- OAS2: symbol sa76; levels 0-1
- OAS3_rna: symbol sa78; levels 0-1
- OAS3: symbol sa80; levels 0-1
- Innate immunity_phenotype: symbol sa81; levels 0-1
- TRAF3: symbol sa83; levels 0-1
- MAP3K7: symbol sa86; levels 0-1
- NFKBIA_cytoplasm: symbol sa109; levels 0-1
- NFKBIA_cytoplasm: symbol sa110; levels 0-1; fixed
- NFKB1: symbol sa115; levels 0-1
- IKBKE: symbol sa116; levels 0-1
- IRF3: symbol sa122; levels 0-1
- PLpro (nsp3): symbol sa123; levels 0-1; fixed
- SARS PLPro: symbol sa125; levels 0-1; fixed
- SARS p6: symbol sa127; levels 0-1; fixed
- SARS nsp3 (SUD): symbol sa128; levels 0-1; fixed
- nsp 15 (SARS, 229E, MHV): symbol sa129; levels 0-1; fixed
- SARS E: symbol sa131; levels 0-1; fixed
- SARS nsp1, S, E, N, 3a, 7a: symbol sa132; levels 0-1; fixed
- MERS 4b: symbol sa133; levels 0-1; fixed
- SARS M: symbol sa134; levels 0-1; fixed
- SARS 3b, 8b, 8ab: symbol sa135; levels 0-1; fixed
- MERS 5: symbol sa136; levels 0-1; fixed
- MERS 4a: symbol sa137; levels 0-1; fixed
- MERS PLPro: symbol sa138; levels 0-1; fixed
- SARS 9b: symbol sa139; levels 0-1; fixed
- SARS N: symbol sa140; levels 0-1; fixed

Logical rules
- IFNB1_IFNAR_complex: level 1 if csa1 = 1; otherwise 0
   inputs: IFNAR_complex (activates)
   PMID 31226023
- IFNA1_IFNAR_complex: level 1 if csa1 = 1; otherwise 0
   inputs: IFNAR_complex (activates)
   PMID 31226023
   PMID 24362405 IFNα and IFNβ bind a heterodimeric transmembrane receptor termed the IFNα receptor IFNAR which is composed of IFNAR1 and IFNAR2 subunits
- STAT1/2_IRF9_complex: level 1 if csa9 = 1 and sa127 = 0; otherwise 0
   inputs: JAK1_TYK2_complex (activates), SARS p6 (inhibits)
   PMID 31226023
- ISRE_complex: level 1 if csa4 = 1; otherwise 0
   inputs: STAT1/2_IRF9_complex (activates)
   PMID 31226023
- IKK_complex: level 1 if sa59 = 1; otherwise 0
   inputs: TRAF6 (activates)
- JAK1_TYK2_complex: level 1 if csa2 = 1 or csa3 = 1; otherwise 0
   inputs: IFNA1_IFNAR_complex (activates), IFNB1_IFNAR_complex (activates)
   PMID 31226023
- AP-1_complex: level 1 if csa8 = 1 or sa131 = 1; otherwise 0
   inputs: MAPK8/14_complex (activates), SARS E (activates)
- MAPK8/14_complex: level 1 if sa61 = 1 or sa86 = 1; otherwise 0
   inputs: TBK1 (activates), MAP3K7 (activates)
- NFKB_NFKBIA_complex: level 1 if sa110 = 1 and csa13 = 0; otherwise 0
   inputs: NFKBIA_cytoplasm (sa110) (activates), IKK_complex (inhibits)
- TBK1_IKBKE_complex: level 1 if sa116 = 1 and sa61 = 1 and sa125 = 0; otherwise 0
   inputs: IKBKE (activates), TBK1 (activates), SARS PLPro (inhibits)
- IFNB1: level 1 if sa34 = 1; otherwise 0
   inputs: IFNB1_rna (activates)
- IFNA1: level 1 if sa39 = 1; otherwise 0
   inputs: IFNA1_rna (activates)
- IFNB1_rna: level 1 if csa11 = 1 and sa115 = 1; otherwise 0
   inputs: AP-1_complex (activates), NFKB1 (activates)
- IFNA1_rna: level 1 if csa11 = 1 and sa115 = 1; otherwise 0
   inputs: AP-1_complex (activates), NFKB1 (activates)
- OAS1_rna: level 1 if csa6 = 1 and sa122 = 1; otherwise 0
   inputs: ISRE_complex (activates), IRF3 (activates)
- EIF2AK_rna: level 1 if csa6 = 1; otherwise 0
   inputs: ISRE_complex (activates)
- OAS1: level 1 if sa45 = 1; otherwise 0
   inputs: OAS1_rna (activates)
- EIF2AK: level 1 if sa48 = 1; otherwise 0
   inputs: EIF2AK_rna (activates)
- MYD88: level 1 if csa7 = 1; otherwise 0
   inputs: TLR_PAMP_complex (activates)
- TRAF6: level 1 if sa56 = 1 and sa123 = 0 and sa125 = 0; otherwise 0
   inputs: MYD88 (activates), PLpro (nsp3) (inhibits), SARS PLPro (inhibits)
   PMID 31226023
- TBK1: level 1 if sa83 = 1; otherwise 0
   inputs: TRAF3 (activates)
- OAS2_rna: level 1 if csa6 = 1 and sa122 = 1; otherwise 0
   inputs: ISRE_complex (activates), IRF3 (activates)
- OAS2: level 1 if sa74 = 1; otherwise 0
   inputs: OAS2_rna (activates)
   PMID 31226023
- OAS3_rna: level 1 if csa6 = 1; otherwise 0
   inputs: ISRE_complex (activates)
- OAS3: level 1 if sa78 = 1; otherwise 0
   inputs: OAS3_rna (activates)
- Innate immunity_phenotype: level 1 if sa80 = 1 or sa76 = 1 or sa50 = 1 or sa51 = 1 or sa128 = 1; otherwise 0
   inputs: OAS3 (activates), OAS2 (activates), OAS1 (activates), EIF2AK (activates), SARS nsp3 (SUD) (activates)
   PMID 31226023, PMID 31226023
- TRAF3: level 1 if sa56 = 1 and sa123 = 0 and sa125 = 0; otherwise 0
   inputs: MYD88 (activates), PLpro (nsp3) (inhibits), SARS PLPro (inhibits)
- MAP3K7: level 1 if sa59 = 1; otherwise 0
   inputs: TRAF6 (activates)
- NFKBIA_cytoplasm (sa109): level 1 if csa18 = 1; otherwise 0
   inputs: NFKB_NFKBIA_complex (activates)
- NFKB1: level 1 if csa18 = 1; otherwise 0
   inputs: NFKB_NFKBIA_complex (activates)
- IKBKE: level 1 if sa123 = 0; otherwise 0
   inputs: PLpro (nsp3) (inhibits)
- IRF3: level 1 if csa19 = 1 and sa123 = 0 and sa135 = 0 and sa136 = 0; otherwise 0
   inputs: TBK1_IKBKE_complex (activates), PLpro (nsp3) (inhibits), SARS 3b, 8b, 8ab (inhibits), MERS 5 (inhibits)